MNXR151549: rbs_210

Reaction: 2-oxobutanoate + NH4(+) + cysteine = D-cystathionine + H2O
Mass and charge balanced.
Compounds:
- 2-oxobutanoate (MNXM159; chebi:16763), C4H5O3, charge -1, SMILES CCC(=O)C(=O)[O-]
- NH4(+) (MNXM729302; chebi:28938), H4N, charge 1, SMILES [H][N+]([H])([H])[H]
- cysteine (MNXM738067; chebi:15356), C3H7NO2S, charge 0, SMILES NC(CS)C(=O)O
- D-cystathionine (MNXM729663; metacycM:CPD0-1563), C7H14N2O4S, charge 0, SMILES [NH3+][C@H](CCSC[C@@H]([NH3+])C(=O)[O-])C(=O)[O-]
- H2O (WATER; mnx:WATER), H2O, charge 0, SMILES [H]O[H]

The same reaction in each source database:
- ModelSEED rxn11079 (rbs_210): H2O + Cystathionine = NH3 + 2-Oxobutyrate + Cysteine
